MNXR170231: reaction in the MetaNetX namespace

Reaction: N(6),N(6),N(6)-trimethyl-L-lysyl-[protein] + 3 S-adenosyl-L-homocysteine = L-lysyl-[protein] + 3 S-adenosyl-L-methionine
Not balanced or not checked.
Compounds:
- N(6),N(6),N(6)-trimethyl-L-lysyl-[protein] (MNXM1090751; rheaG:13826)
- S-adenosyl-L-homocysteine (MNXM1102167; chebi:57856), C14H20N6O5S, charge 0, SMILES NC1=NC=NC2=C1N=CN2[C@@H]1O[C@H](CSCC[C@H]([NH3+])C(=O)[O-])[C@@H](O)[C@H]1O
- L-lysyl-[protein] (MNXM1091310; rheaG:9752)
- S-adenosyl-L-methionine (MNXM1363767; chebi:59789), C15H23N6O5S, charge 1, SMILES C[S+](CC[C@H]([NH3+])C(=O)[O-])C[C@H]1O[C@@H](N2C=NC3=C2N=CN=C3N)[C@H](O)[C@@H]1O

The same reaction in each source database:
- Rhea 54192: L-lysyl-[protein] + 3 S-adenosyl-L-methionine = N(6),N(6),N(6)-trimethyl-L-lysyl-[protein] + 3 S-adenosyl-L-homocysteine + 3 H(+)
